ZDB-PUB-191022-5
Organism: Danio rerio
Type: Gene Ontology causal activity model
Gene products: chrm2a, chrm3a

Activities:
1. G protein-coupled acetylcholine receptor activity, enabled by chrm2a [PMID 31619590]
   is causally upstream of or within cardiac conduction system development [PMID 31619590]

2. G protein-coupled acetylcholine receptor activity, enabled by chrm3a [PMID 31619590]
   is causally upstream of or within cardiac conduction system development [PMID 31619590]